Causal activity model. Organism: Salmonella enterica subsp. enterica serovar Typhimurium str. LT2.

1. DNA-binding transcription repressor activity, enabled by ramR [direct assay: PMID 23800819]
   input: ramA [PMID 23800819]
   part of: negative regulation of DNA-templated transcription [PMID 30655545]
   small-molecule inhibitor (-): cholic acid
   indirectly negatively regulates (-) step 2 (ramA sequence-specific DNA binding) [direct assay: PMID 23800819]

2. sequence-specific DNA binding, enabled by ramA [direct assay: PMID 18577510]
   input: acrA [GO_REF:0000024]; acrB [GO_REF:0000033]; tolC [GO_REF:0000033]
   part of: regulation of DNA-templated transcription [GO_REF:0000033]
   small-molecule activator (+): bile acids
   indirectly positively regulates (+) step 5 (acrA protein-macromolecule adaptor activity) [direct assay: PMID 18577510]; step 4 (acrB xenobiotic transmembrane transporter activity) [match to sequence model: GO_REF:0000024]; step 3 (tolC porin activity) [sequence similarity: GO_REF:0000024]

3. porin activity, enabled by tolC [biological aspect of ancestor: GO_REF:0000033]
   part of: xenobiotic detoxification by transmembrane export across the cell outer membrane (part of transmembrane transport) [GO_REF:0000024]

4. xenobiotic transmembrane transporter activity, enabled by acrB [biological aspect of ancestor: GO_REF:0000033]
   part of: xenobiotic transport [GO_REF:0000024]

5. protein-macromolecule adaptor activity, enabled by acrA [sequence similarity: GO_REF:0000024]
   part of: response to antibiotic (part of transmembrane transport) [GO_REF:0000033]

Gene products: acrA, acrB, ramA, ramR, tolC

Model: ramR-ramA transcriptional regulation of acrAB-tolC efflux pump (SALTY)